Caption: Possible metabolic pathway of dietary phenolic compounds,36,37–39
Paper: In vitro digestion and colonic fermentation of phenolic compounds and their antioxidant potential in Australian beach-cast seaweeds. Vigasini Subbiah, et al. Sci Rep. 2024;14(NA). PMC10881491, F3
Pathway figure: In vitro digestion and colonic fermentation of phenolic compounds and their antioxidant potential in Australian beach-cast seaweeds
